Relations of Homo sapiens GLRA3 in Comparative Toxicogenomics Database, through Pathway Commons

GLRA3 is affected by 17beta-estradiol [PMID 19619570]; 2,3,7,8-tetrachlorodibenzodioxine [PMID 19619570]; 4,4'-sulfonyldiphenol [PMID 31601247]; Mercury [PMID 16823088]; N-Nitrosopyrrolidine [PMID 32234424]; O-methyleugenol [PMID 32234424]; aflatoxin B1 [PMID 27153756, 30157460]; benzo[a]pyrene [PMID 32234424]; bisphenol A [PMID 31601247]; fipronil [PMID 22035056]; hexachlorocyclohexane [PMID 22035056]; lead(0) [PMID 31636367]; prostaglandin E2 [PMID 15131310]; sodium arsenite [PMID 17879257].